Pathway: L-tryptophan degradation via kynurenine pathway
Organism: Bradyrhizobium diazoefficiens (strain JCM 10833 / BCRC 13528 / IAM 13628 / NBRC 14792 / USDA 110)

Class: Amino-acid degradation

Sub-pathway: L-kynurenine from L-tryptophan
Step 1 of 2: Tryptophan 2,3-dioxygenase, gene kynA (blr4158), UniProt Q89MN4, EC 1.13.11.11
  L-tryptophan + O2 = N-formyl-L-kynurenine [RHEA:24536]
  Cofactors: heme
  Function: Heme-dependent dioxygenase that catalyzes the oxidative cleavage of the L-tryptophan (L-Trp) pyrrole ring and converts L-tryptophan to N-formyl-L-kynurenine. Catalyzes the oxidative cleavage of the indole moiety.
  Evidence for the pathway: by sequence model
